Pathway figure: Hydrogen sulfide and polysulfides as signaling molecules
Paper: Hydrogen sulfide and polysulfides as signaling molecules. Hideo KIMURA. Proc Jpn Acad Ser B Phys Biol Sci. 2015 Apr 10;91(4):131-159. PMC4568289, F9

Caption: Cytoprotective effect of H2S. H2S protects embryonic neurons from oxidative stress induced by high concentrations of glutamate. H2S enhances the activity of the cystine/glutamate antiporter and the cysteine transporter to increase the intracellular concentrations of cysteine. H2S also enhances the activity of glutamate cysteine lygase (GCL) to produce γ–glutamylcysteine to which glycine is added by glutathione synthetase (GC) to generate glutathione (GSH). H2S produced via the 3-mercaptopyruvate sulfurtransferase (3MST)/(CAT) pathway scavenges reactive oxygen species (ROS), which are abundantly generated in mitochondria. The intracellular concentrations of GSH are 1–10 mM, while those of H2S are only 10 nM to 3 µM. H2S efficiently suppresses oxidative stress by increasing the production of GSH rather than by scavenging ROS.
